Amino Acids (Isoleucine II) in Methanothermobacter thermautotrophicus str. Delta H
Subsystem of Casini2022 - genome scale metabolic model (iMTD22IC) of Methanothermobacter thermautotrophicus Delta H (BioModels MODEL2211290001), a genome-scale metabolic model of Methanothermobacter thermautotrophicus str. Delta H. It holds 4 reactions and 4 genes.

- Acetyl-CoA + H2O + Pyruvate <=> Coenzyme A, CoA-SH + Intracellular proton, H+_c + (R)-2-Methylmalate, D-Citramalate in the cytosol. CimA: citramalate synthase (EC 2.3.1.182), encoded by ISG35_03370. KEGG R07399.
- (R)-2-Methylmalate, D-Citramalate <=> 2-Methylmaleate, Citraconate + H2O in the cytosol. IPMI2: Citramalate dehydratase ((R)-2-Methylmalate hydro-lyase (2-methylmaleate-forming)) (EC 4.2.1.35), encoded by ISG35_06610 and ISG35_06615. KEGG R03898.
- H2O + 2-Methylmaleate, Citraconate <=> D-erythro-3-Methylmalate in the cytosol. IPMI2: citramalate isomerase (EC 4.2.1.35), encoded by ISG35_06610 and ISG35_06615. KEGG R03898.
- D-erythro-3-Methylmalate + NAD+ <=> 2-Oxobutanoate, 2-Oxobutyrate, 2-ketobutyric acid + CO2 + NADH in the cytosol. IPMDH: (2R,3S)-3-methylmalate NAD+ oxidoreductase (EC 1.1.1.85), encoded by ISG35_06620. KEGG R00994.

Genes: ISG35_03370, ISG35_06610, ISG35_06615, ISG35_06620